mir196a-2 (ZFIN:ZDB-MIRNAG-041217-20)
GO-CAM causal activity model. Organism: Danio rerio.

Annotated activities:
- mir196a-2 has mRNA regulatory element binding translation repressor activity [sequence similarity: PMID 15105502]
- mir196a-2 acts causally upstream of or within miRNA-mediated post-transcriptional gene silencing [author statement without traceable support: PMID 12624257]
- mir196a-2 acts causally upstream of or within miRNA-mediated gene silencing by mRNA destabilization [sequence similarity: PMID 15105502]
- mir196a-2 acts causally upstream of or within miRNA-mediated gene silencing by inhibition of translation [sequence similarity: PMID 15105502]
- mir196a-2 acts causally upstream of or within pectoral fin development [genetic interaction: PMID 21787766]
Other statements:
- mir196a-2 has no recorded location [no data found: GO_REF:0000015]